MNXR175206: 2-haloalkanoid acid halidohydrolase

Reaction: Halides + S-2-Hydroxyacids1 = R-2-Haloacids + H2O
Not balanced or not checked.
Compounds:
- Halides (MNXM526184; seedM:cpd27226)
- S-2-Hydroxyacids1 (MNXM681242; seedM:cpd28124), C2H2O3*, charge -1, SMILES [*][C@H](O)C(=O)[O-]
- R-2-Haloacids (MNXM681038; seedM:cpd28019), C2H2O2*2, charge 0, SMILES [*]C([*])C(=O)O
- H2O (WATER; mnx:WATER), H2O, charge 0, SMILES [H]O[H]
EC numbers: 3.8.1.10 (2-haloacid dehalogenase (configuration-inverting))

The same reaction in each source database:
- ModelSEED rxn18915 (2-haloalkanoid acid halidohydrolase; (R,S)-2-haloacid dehalogenase (configuration-inverting); (S)-2-haloacid dehalogenase (configuration-inverting); 2-haloacid dehalogenase (configuration-inverting); 2-haloalkanoic acid dehalogenase; DL-2-haloacid dehalogenase; DL-2-haloacid dehalogenase (inversion of configuration); DL-2-haloacid halidohydrolase (inversion of configuration); DL-DEXi; RXN-6264.c): H2O + R-2-Haloacids = Halides + S-2-Hydroxyacids1
